Organism: Clostridium acetobutylicum (strain ATCC 824 / DSM 792 / JCM 1419 / IAM 19013 / LMG 5710 / NBRC 13948 / NRRL B-527 / VKM B-1787 / 2291 / W)

Sub-pathway: D-glyceraldehyde 3-phosphate and acetaldehyde from 2-deoxy-alpha-D-ribose 1-phosphate
Step 1 of 2: Phosphopentomutase, gene deoB (CA_C2065), UniProt Q97HE6, EC 5.4.2.7
  2-deoxy-alpha-D-ribose 1-phosphate = 2-deoxy-D-ribose 5-phosphate [RHEA:27658]
  alpha-D-ribose 1-phosphate = D-ribose 5-phosphate [RHEA:18793]
  Cofactors: Mn(2+)
  Location: Cytoplasm
  Function: Isomerase that catalyzes the conversion of deoxy-ribose 1-phosphate (dRib-1-P) and ribose 1-phosphate (Rib-1-P) to deoxy-ribose 5-phosphate (dRib-5-P) and ribose 5-phosphate (Rib-5-P), respectively.
  Evidence for the pathway: by sequence model
Step 2 of 2: Deoxyribose-phosphate aldolase, gene deoC (CA_C1545), UniProt Q97IU5, EC 4.1.2.4
  2-deoxy-D-ribose 5-phosphate = D-glyceraldehyde 3-phosphate + acetaldehyde [RHEA:12821]
  Location: Cytoplasm
  Function: Catalyzes a reversible aldol reaction between acetaldehyde and D-glyceraldehyde 3-phosphate to generate 2-deoxy-D-ribose 5-phosphate.
  Evidence for the pathway: by sequence model

Pathway: 2-deoxy-D-ribose 1-phosphate degradation (carbohydrate degradation) in Clostridium acetobutylicum (strain ATCC 824 / DSM 792 / JCM 1419 / IAM 19013 / LMG 5710 / NBRC 13948 / NRRL B-527 / VKM B-1787 / 2291 / W).
